Relations of Homo sapiens KRTAP19-8 in Comparative Toxicogenomics Database, through Pathway Commons

KRTAP19-8 is affected by bisphenol A [PMID 31601247].